Candidate Homo sapiens genes, from OCR of the figure and alias matching: JAK2, STAT3, TF

Caption: Molecular mechanisms through which leptin impacts cancer biology. Leptin and its own receptor (ObR) are expressed in different cancer cells and mainly lead to the activation of the JAK/STAT pathway, a potent signaling cascade that controls various biological processes (i.e., cell proliferation, migration and invasion). Leptin/Leptin Receptor can crosstalk with: (i) Notch by inducing the cleavage of the intracellular domain of the receptor that regulates the transcription of several genes mainly involved in stemness; (ii) Estrogen receptor (ER) alpha sustaining its activation and signaling, (iii) Interleukin (IL)-6 that binds its receptor (IL-6R) and potentiates the STAT signaling and (iv) several growth factor receptors (GFRs) such as VEGF, IGF and EGF Receptors. Mostly, the interaction with these multiple oncogenic signaling also contributes to the activation of various signal transduction pathways, such as PI3K/Akt/mTOR and MAPK, and further supports STAT3 activation, fundamentals to sustain tumor growth and progression. NECD: Notch extracellular domain; NICD: Notch Intracellular domain; TFs: Transcriptional Factors; GFs (Growth Factors).
Paper: Leptin: A Heavyweight Player in Obesity-Related Cancers. Amanda Caruso, et al. Biomolecules. 2023 Jul;13(7):1084. PMC10377641, F3
Pathway figure: Leptin: A Heavyweight Player in Obesity-Related Cancers
